MIR371B (Homo sapiens): relations recorded in Comparative Toxicogenomics Database

MIR371B is affected by paraquat [PMID 25314302]; sodium fluoride [PMID 26339601].